Possible Homo sapiens genes, matched automatically to the figure's text: TLR2, MIR155, PTEN

Caption: Francisella tularensis tularensis targets the PI3K/Akt pathway at multiple levels. Blue represents downregulated genes, red upregulated, white unchanged, and gray the resulting cellular outcomes. TLR2 is required for full PI3K activation by Francisella, which in turn activates Akt. Active Akt promotes NF-κB activation and cytokine production, as well as phagosome maturation and host cell survival. However, the phosphatases SHIP and PTEN antagonize this Akt activation. SHIP expression is inhibited by miR-155, which is induced by the low-virulence but not high-virulence subspecies of Francisella. This lack of miR-155 induction by the high-virulence subspecies leads to maintenance of SHIP levels. The other phosphatase PTEN is upregulated and maintained in a highly active state upon infection with high-virulence Francisella.
Paper: Francisella Subverts Innate Immune Signaling: Focus On PI3K/Akt. Thomas John Cremer, et al. Front Microbiol. 2011;2:13. PMC3109490, F1
Pathway figure: Francisella tularensis tularensis targets the PI3K/Akt pathway at multiple levels
